Relations of Homo sapiens CYP2D6 in PathBank, through Pathway Commons
The pairs below are inferred automatically from reactions and complexes. Any citations are for those, not for the pair itself.

CYP2D6 catalyses a step that precedes the step catalysed by DNAJB11; ERP29; HSPA5; PDIA2; PDIA4; PDIA6; PPIB; SDF2L1; UGT1A1 [PMID 12920162, 15625333, 16595712, 21241245]; UGT1A3 [PMID 12920162, 15625333, 16595712, 21241245]; UGT2B15; UGT2B4.